Relations of Homo sapiens SMS in HumanCyc, through Pathway Commons
The pairs below are inferred automatically from reactions and complexes. Any citations are for those, not for the pair itself.

SMS catalyses a step that follows the step catalysed by AOC3 [PMID 2730590]; PAOX [PMID 2730590]; SMOX [PMID 2730590, 12141946, 12727196]; SRM [PMID 2069720, 2730590, 7546290, 8343131].
SMS catalyses a step that precedes the step catalysed by MTAP [PMID 2543672, 2730590, 3091600, 6785752, 7546290, 8687427 and 2 more]; SAT1 [PMID 1985966, 2730590, 7546290, 7873553, 15784477]; SAT2 [PMID 2730590]; SMOX [PMID 2730590, 12141946, 12727196].